A KEGG ortholog group

The ortholog described above: intracellular multiplication protein IcmE
KEGG ortholog K12209
Symbol: icmE, dotG
